Organism: Homo sapiens

Complexes listed under this subunit:
1. [this subunit], PAK1 [PDB; PDB:2qme]
2. [this subunit], DOCK10 x2 [PDB; PDB:6tm1]
3. [this subunit] x2 [PDB; PDB:2g0n, PDB:2ic5, PDB:2c2h]

Subunit: RAC3